Organism: Vibrio vulnificus (strain YJ016)

Member: 3-ketoacyl-CoA thiolase, gene fadA (VV0028), UniProt Q7MQI0, EC 2.3.1.16
  an acyl-CoA + acetyl-CoA = a 3-oxoacyl-CoA + CoA [RHEA:21564]
  Location: Cytoplasm
  Evidence for the pathway: by sequence model
Member: Fatty acid oxidation complex subunit alpha, gene fadB (VV0029), UniProt Q7MQH9, EC 4.2.1.17, 5.1.2.3, 5.3.3.8, 1.1.1.35
  a (3S)-3-hydroxyacyl-CoA + NAD(+) = a 3-oxoacyl-CoA + NADH + H(+) [RHEA:22432]
  a (3S)-3-hydroxyacyl-CoA = a (2E)-enoyl-CoA + H2O [RHEA:16105]
  a 4-saturated-(3S)-3-hydroxyacyl-CoA = a (3E)-enoyl-CoA + H2O [RHEA:20724]
  (3S)-3-hydroxybutanoyl-CoA = (3R)-3-hydroxybutanoyl-CoA [RHEA:21760]
  a (3Z)-enoyl-CoA = a 4-saturated (2E)-enoyl-CoA [RHEA:45900]
  a (3E)-enoyl-CoA = a 4-saturated (2E)-enoyl-CoA [RHEA:45228]
  Function: Involved in the aerobic and anaerobic degradation of long-chain fatty acids via beta-oxidation cycle. Catalyzes the formation of 3-oxoacyl-CoA from enoyl-CoA via L-3-hydroxyacyl-CoA. It can also use D-3-hydroxyacyl-CoA and cis-3-enoyl-CoA as substrate.
  Evidence for the pathway: by sequence model
Member: 3-ketoacyl-CoA thiolase, gene fadI (VV2441), UniProt Q7MIS4, EC 2.3.1.16
  an acyl-CoA + acetyl-CoA = a 3-oxoacyl-CoA + CoA [RHEA:21564]
  Location: Cytoplasm
  Function: Catalyzes the final step of fatty acid oxidation in which acetyl-CoA is released and the CoA ester of a fatty acid two carbons shorter is formed.
  Evidence for the pathway: by sequence model
Member: Fatty acid oxidation complex subunit alpha, gene fadJ (VV2440), UniProt Q7MIS5, EC 4.2.1.17, 5.1.2.3, 1.1.1.35
  a (3S)-3-hydroxyacyl-CoA = a (2E)-enoyl-CoA + H2O [RHEA:16105]
  a 4-saturated-(3S)-3-hydroxyacyl-CoA = a (3E)-enoyl-CoA + H2O [RHEA:20724]
  a (3S)-3-hydroxyacyl-CoA + NAD(+) = a 3-oxoacyl-CoA + NADH + H(+) [RHEA:22432]
  (3S)-3-hydroxybutanoyl-CoA = (3R)-3-hydroxybutanoyl-CoA [RHEA:21760]
  Location: Cytoplasm
  Evidence for the pathway: by sequence model

Pathway: fatty acid beta-oxidation (lipid metabolism) in Vibrio vulnificus (strain YJ016).
